Curated chemical-gene interactions, Comparative Toxicogenomics Database
Organism: Rattus norvegicus

The compound results in decreased expression of mRNA:
- Alpl, Bglap, Runx2 (PMID 20020468)
- Kl, Tet1 (PMID 28805483)

The compound results in decreased activity of protein:
- Abcc2 (PMID 15901347)
- Cyp7a1 (PMID 12700418)

The compound results in decreased expression of protein:
- Kl, Tet1 (PMID 28805483)

The compound results in increased activity of protein:
- Casp3 (PMID 28805483)

The compound binds to protein:
- Gsta2 (PMID 1148165)

Interactions in context:
- the compound analog inhibits the reaction [tert-Butylhydroperoxide affects the localization of and results in decreased activity of ABCB11 protein] (PMID 24306262)
- ABCC2 protein affects the transport of the compound (PMID 15374814)
- the compound analog inhibits the reaction [tert-Butylhydroperoxide affects the localization of and results in decreased activity of ABCC2 protein] (PMID 24306262)
- the compound inhibits the reaction [Aminolevulinic Acid results in increased activity of ALAD protein] (PMID 12853123)
- the compound inhibits the reaction [Aminolevulinic Acid results in increased activity of ALAS1 protein] (PMID 12853123)
- ALB protein binds to the compound (PMID 33788065)
- Folic Acid inhibits the reaction [Homocysteine inhibits the reaction [ALB protein binds to the compound]] (PMID 33788065)
- Folic Acid inhibits the reaction [phenylhydrazine inhibits the reaction [ALB protein binds to the compound]] (PMID 33788065)
- Homocysteine inhibits the reaction [ALB protein binds to the compound] (PMID 33788065)
- phenylhydrazine inhibits the reaction [ALB protein binds to the compound] (PMID 33788065)
- the compound inhibits the reaction [Aminolevulinic Acid results in decreased activity of CAT protein] (PMID 12853123)
- [CYP3A23-3A1 gene mutant form co-treated with CYP3A2 gene mutant form] results in increased abundance of the compound (PMID 34461081)
- [Manganese co-treated with the compound] results in decreased activity of CYP7A1 protein (PMID 12700418)
- the compound inhibits the reaction [[Streptozocin co-treated with Dietary Fats] results in increased expression of DDIT3 mRNA] (PMID 37054934)
- the compound inhibits the reaction [Aminolevulinic Acid results in decreased activity of GPX1 protein] (PMID 12853123)
- [Manganese co-treated with the compound] results in decreased activity of HMGCR protein (PMID 12700418)
- the compound inhibits the reaction [Aminolevulinic Acid results in increased activity of HMOX1 protein] (PMID 12853123)
- [cobaltiprotoporphyrin results in increased expression of HMOX1 protein] which results in increased abundance of the compound (PMID 15226216)
- [[Galactosamine co-treated with Lipopolysaccharides] results in increased expression of HMOX1 mRNA] which results in increased chemical synthesis of the compound (PMID 21401295)
- the compound inhibits the reaction [[Streptozocin co-treated with Dietary Fats] results in increased expression of HSPA5 mRNA] (PMID 37054934)
- the compound inhibits the reaction [Cyclophosphamide results in increased expression of IL1B mRNA] (PMID 18206168)
- the compound inhibits the reaction [[Streptozocin co-treated with Dietary Fats] results in increased expression of NFKB1 mRNA] (PMID 37054934)
- the compound inhibits the reaction [Cyclophosphamide results in increased expression of NOS2 mRNA] (PMID 18206168)
- the compound inhibits the reaction [Cyclophosphamide results in increased expression of NOS2 protein] (PMID 18206168)
- the compound inhibits the reaction [Aminolevulinic Acid results in decreased activity of SOD1 protein] (PMID 12853123)
- 5-Methoxypsoralen promotes the reaction [UGT1A1 protein results in increased glucuronidation of the compound] (PMID 17599282)
- chrysin promotes the reaction [UGT1A1 protein results in increased glucuronidation of the compound] (PMID 17599282)
- Coumarins analog promotes the reaction [UGT1A1 protein results in increased glucuronidation of the compound] (PMID 17599282)
- imperatorin promotes the reaction [UGT1A1 protein results in increased glucuronidation of the compound] (PMID 17599282)
- UGT1A1 protein results in increased glucuronidation of the compound (PMID 12153725, 15921999, 17599282)
- the compound inhibits the reaction [[Streptozocin co-treated with Dietary Fats] results in decreased expression of XBP1 mRNA alternative form] (PMID 37054934)

Effects on cell and tissue processes:
- the compound inhibits the reaction [Streptozocin results in increased apoptotic process], in Insulin-Secreting Cells, Cell Line, Tumor (PMID 21139377)
- the compound results in increased apoptotic process, in Astrocytes, Cells, Cultured (PMID 11322201)
- the compound results in increased apoptotic process, in Neurons, Cells, Cultured (PMID 11322201)
- Chenodeoxycholic Acid promotes the reaction [the compound results in increased apoptotic process], in Astrocytes, Cells, Cultured (PMID 11322201)
- Ursodeoxycholic Acid inhibits the reaction [the compound results in increased apoptotic process], in Astrocytes, Cells, Cultured (PMID 11322201)
- Ursodeoxycholic Acid inhibits the reaction [the compound results in increased apoptotic process], in Neurons, Cells, Cultured (PMID 11322201)
- 5,7,3',4'-tetramethylluteolin inhibits the reaction [[Methotrexate affects bilirubin transport] which results in increased abundance of the compound], in Serum (PMID 33530773)
- [Ammonium Chloride results in increased bilirubin transport] which results in increased abundance of the compound, in Serum (PMID 30508503)
- [barium chloride results in increased bilirubin transport] which results in increased secretion of the compound, in Plasma (PMID 26732703)
- [camphene co-treated with geraniol] inhibits the reaction [[nimesulide affects bilirubin transport] which results in increased abundance of the compound], in Serum (PMID 22509279)
- [Carbofuran results in increased bilirubin transport] which results in increased abundance of the compound, in Serum (PMID 34264070)
- [Carbon Tetrachloride affects bilirubin transport] which results in increased abundance of the compound, in Serum (PMID 29251412)
- carvacrol inhibits the reaction [[Thioacetamide results in increased bilirubin transport] which results in increased abundance of the compound], in Serum (PMID 34155936)
- [[cocoa butter co-treated with Cholesterol, Dietary co-treated with Cholates] results in increased bilirubin transport] which results in increased abundance of the compound, in Plasma (PMID 25814186)
- Folic Acid affects the reaction [[phenylhydrazine affects bilirubin transport] which results in increased abundance of the compound], in Blood (PMID 33788065)
- Folic Acid inhibits the reaction [[Homocysteine affects bilirubin transport] which results in increased abundance of the compound], in Blood (PMID 33788065)
- [Homocysteine affects bilirubin transport] which results in increased abundance of the compound, in Blood (PMID 33788065)
- [lead acetate results in increased bilirubin transport] which results in increased abundance of the compound, in Plasma (PMID 30251767)
- Limonene inhibits the reaction [[Carbon Tetrachloride affects bilirubin transport] which results in increased abundance of the compound], in Serum (PMID 29251412)
- [[lipopolysaccharide, Escherichia coli O111 B4 co-treated with Galactosamine] affects bilirubin transport] which results in increased abundance of the compound, in Serum (PMID 35838105)
- [Methotrexate affects bilirubin transport] which results in increased abundance of the compound, in Serum (PMID 33530773)
- montelukast inhibits the reaction [[Prednisolone results in increased bilirubin transport] which results in increased abundance of the compound], in Serum (PMID 30276927)
- [nimesulide affects bilirubin transport] which results in increased abundance of the compound, in Serum (PMID 22509279)
- [phenylhydrazine affects bilirubin transport] which results in increased abundance of the compound, in Blood (PMID 33788065)
- Plant Extracts inhibits the reaction [[barium chloride results in increased bilirubin transport] which results in increased secretion of the compound], in Plasma (PMID 26732703)
- Plant Extracts inhibits the reaction [[Carbofuran results in increased bilirubin transport] which results in increased abundance of the compound], in Serum (PMID 34264070)
- Plant Oils inhibits the reaction [[lead acetate results in increased bilirubin transport] which results in increased abundance of the compound], in Plasma (PMID 30251767)
- [Prednisolone results in increased bilirubin transport] which results in increased abundance of the compound, in Serum (PMID 30276927)
- purpurin anthraquinone inhibits the reaction [[[lipopolysaccharide, Escherichia coli O111 B4 co-treated with Galactosamine] affects bilirubin transport] which results in increased abundance of the compound], in Serum (PMID 35838105)
- [pyrene results in increased bilirubin transport] which results in increased abundance of the compound, in Serum (PMID 30240548)
- Silymarin inhibits the reaction [[Carbofuran results in increased bilirubin transport] which results in increased abundance of the compound], in Serum (PMID 34264070)
- Silymarin inhibits the reaction [[nimesulide affects bilirubin transport] which results in increased abundance of the compound], in Serum (PMID 22509279)
- [[[Taurine binds to Zinc] which co-treated with poly(N-vinylpyrrolidine)] results in decreased bilirubin transport] which results in decreased abundance of the compound, in Serum (PMID 27501764)
- [[Taurine co-treated with Zinc Acetate] results in decreased bilirubin transport] which results in decreased abundance of the compound, in Serum (PMID 27501764)
- [Taurine results in decreased bilirubin transport] which results in decreased abundance of the compound, in Serum (PMID 27501764)
- [Thioacetamide results in increased bilirubin transport] which results in increased abundance of the compound, in Serum (PMID 34155936)
- TLR5 gene mutant form inhibits the reaction [[Ammonium Chloride results in increased bilirubin transport] which results in increased abundance of the compound], in Serum (PMID 30508503)
- Ursodeoxycholic Acid inhibits the reaction [[Thioacetamide results in increased bilirubin transport] which results in increased abundance of the compound], in Serum (PMID 34155936)
- the compound inhibits the reaction [[Streptozocin co-treated with Dietary Fats] results in increased cell population proliferation], in Kidney, Mesangial Cells (PMID 37054934)
- the compound results in decreased cell population proliferation, in Astrocytes, Cells, Cultured (PMID 11322201)
- the compound results in decreased cell population proliferation, in Neurons, Cells, Cultured (PMID 11322201)
- the compound affects the reaction [Ethanol results in decreased glutathione biosynthetic process], in Hepatocytes, Cells, Cultured (PMID 23265624)
- the compound inhibits the reaction [[IL6 protein co-treated with TNF protein] promotes the reaction [Ethanol results in decreased glutathione biosynthetic process]], in Hepatocytes, Cells, Cultured (PMID 23265624)
- [5-hydroxypyrazinoic acid affects heme catabolic process] which results in increased abundance of the compound, in Liver (PMID 28425350)
- [pyrazinoic acid affects heme catabolic process] which results in increased abundance of the compound, in Liver (PMID 28425350)
- [zinc protoporphyrin results in decreased heme catabolic process] which results in decreased abundance of the compound, in Serum (PMID 23525258)
- [bisphenol A affects heme metabolic process] which results in increased abundance of the compound, in Blood (PMID 30057697)
- [Indomethacin affects heme metabolic process] which results in increased abundance of the compound, in Liver (PMID 30252991)
- [[Phenobarbital co-treated with Diethylnitrosamine] affects heme metabolic process] which results in increased abundance of the compound, in Liver (PMID 35113675)
- piperlongumine inhibits the reaction [[[Phenobarbital co-treated with Diethylnitrosamine] affects heme metabolic process] which results in increased abundance of the compound], in Liver (PMID 35113675)
- [Sodium Selenite co-treated with alpha-Tocopherol] inhibits the reaction [[bisphenol A affects heme metabolic process] which results in increased abundance of the compound], in Blood (PMID 30057697)
- the compound affects the reaction [Ethanol results in increased lipid catabolic process], in Hepatocytes, Cells, Cultured (PMID 23265624)
- the compound analog inhibits the reaction [tert-Butylhydroperoxide results in increased membrane lipid catabolic process], in Hepatocytes (PMID 24306262)
- the compound inhibits the reaction [Aminolevulinic Acid results in increased negative regulation of glutathione biosynthetic process], in Liver (PMID 12853123)
- the compound inhibits the reaction [Aminolevulinic Acid results in increased positive regulation of lipid catabolic process], in Liver (PMID 12853123)
- the compound affects the reaction [Ethanol results in increased reactive oxygen species biosynthetic process], in Hepatocytes, Cells, Cultured (PMID 23265624)
- the compound inhibits the reaction [[IL6 protein co-treated with TNF protein] promotes the reaction [Ethanol results in increased reactive oxygen species biosynthetic process]], in Hepatocytes, Cells, Cultured (PMID 23265624)
- the compound results in increased reactive oxygen species biosynthetic process, in Neurons (PMID 28805483)
- the compound analog inhibits the reaction [tert-Butylhydroperoxide results in increased reactive oxygen species metabolic process], in Hepatocytes (PMID 24306262)
- [Caffeine affects regulation of metabolic process] which results in decreased abundance of the compound, in Serum (PMID 31568846)
- [Vitamin E affects regulation of metabolic process] which results in increased abundance of the compound, in Serum (PMID 28923436)
- the compound inhibits the reaction [[Streptozocin co-treated with Dietary Fats] affects regulation of urine volume], in Urine (PMID 37054934)
- the compound inhibits the reaction [Streptozocin results in increased response to oxidative stress], in Insulin-Secreting Cells, Cell Line, Tumor (PMID 21139377)
- the compound affects the reaction [Ethanol results in decreased superoxide dismutase activity], in Hepatocytes, Cells, Cultured (PMID 23265624)
- the compound inhibits the reaction [[IL6 protein co-treated with TNF protein] promotes the reaction [Ethanol results in decreased superoxide dismutase activity]], in Hepatocytes, Cells, Cultured (PMID 23265624)

Compound: Bilirubin (MeSH D001663)
